DTTP biosynthesis in Methylocella silvestris (strain DSM 15510 / CIP 108128 / LMG 27833 / NCIMB 13906 / BL2)

Class: Pyrimidine metabolism

Member: Thymidylate synthase, gene thyA (Msil_0600), UniProt B8ELI3, EC 2.1.1.45
  dUMP + (6R)-5,10-methylene-5,6,7,8-tetrahydrofolate = 7,8-dihydrofolate + dTMP [RHEA:12104]
  Location: Cytoplasm
  Function: Catalyzes the reductive methylation of 2'-deoxyuridine-5'-monophosphate (dUMP) to 2'-deoxythymidine-5'-monophosphate (dTMP) while utilizing 5,10-methylenetetrahydrofolate (mTHF) as the methyl donor and reductant in the reaction, yielding dihydrofolate (DHF) as a by-product. This enzymatic reaction provides an intracellular de novo source of dTMP, an essential precursor for DNA biosynthesis.
  Evidence for the pathway: by sequence model
